Mechanism by which DDT inhibits oxidative stress and apoptosis in PC12 cells
The Protective Effect of DiDang Tang Against AlCl3-Induced Oxidative Stress and Apoptosis in PC12 Cells Through the Activation of SIRT1-Mediated Akt/Nrf2/HO-1 Pathway. Jing Lu, et al. Front Pharmacol. 2020;11:466. PMC7179660, F8

Mechanism by which DDT inhibits oxidative stress and apoptosis in PC12 cells. AlCl3-induced intracellular ROS accumulation, which causes intracellular oxidative stress and apoptosis. DDT up-regulates SIRT1-mediated PI3K/Akt signaling, which causes Nrf2 expression and nuclear translocation. Nrf2 activation enhances the downstream, HO-1 expression, which finally protects cells from oxidative stress and apoptosis.

Text mining of the figure suggests these Homo sapiens genes: DDT, SIRT1, BAX
Text mining of the figure suggests these Mus musculus genes: Ddt, Sirt1, Bax, Bc1
